1-aminoanthracene
Drosophila melanogaster, Comparative Toxicogenomics Database, MeSH C049062

Interactions in context:
- [MEI-9 co-treated with MEI-41] affects the susceptibility to 1-aminoanthracene (PMID 7694108)
